Pathway figure: Phosphatase and tensin homolog deleted on chromosome 10 (PTEN) is an antagonist of class I phosphatidylinositol 3—kinase (PI3K) signaling
Paper: PTEN and the PI3-Kinase Pathway in Cancer. Nader Chalhoub, et al. Annu Rev Pathol. ;4:127-150. PMC2710138, Figure 1

Caption: Phosphatase and tensin homolog deleted on chromosome 10 (PTEN) is an antagonist of class I phosphatidylinositol 3—kinase (PI3K) signaling. In response to extracellular stimuli (e.g., insulin, growth factors, chemokines), the catalytic subunit of PI3K (p110) is recruited to receptor tyrosine kinases (RTKs) or G protein—coupled receptors (GPCRs) at the membrane through its regulatory subunit (p85 or p101), where it phosphorylates phosphatidylinositol-4,5 bisphosphate (PIP2) to generate phosphatidylinositol-3,4,5 trisphosphate (PIP3). PTEN is a lipid phosphatase that antagonizes the action of PI3K by dephosphorylating PIP3 at position D3 to generate PIP2.
